EC 3.1.1.1: carboxylesterase (BRENDA) (part 16 of 22)
Reaction: a carboxylic ester + H2O = an alcohol + a carboxylate

Sehgal, A.C.; Kelly, R.M. Strategic selection of hyperthermophilic esterases for resolution of 2-arylpropionic esters (2003), Biotechnol. Prog., 19, 1410-1416.
Organisms: Saccharolobus solfataricus, Saccharolobus solfataricus P1
Substrates and products: (S)-naproxen methyl ester + H2O -> (S)-naproxen + methanol (the enzyme yields highly optically pure (S) naproxen) [Saccharolobus solfataricus, Saccharolobus solfataricus P1]
pH optimum: 7.9 (assay at) [Saccharolobus solfataricus]
Temperature optimum: 50 °C (assay at) [Saccharolobus solfataricus]
Names used: Sso-EST1 [Saccharolobus solfataricus]

Toogood, H.S.; Hollingsworth, E.J.; Brown, R.C.; Taylor, I.N.; Taylor, S.J.; McCague, R.; Littlechild, J.A. A thermostable L-aminoacylase from Thermococcus litoralis: cloning, overexpression, characterization, and applications in biotransformations (2002), Extremophiles, 6, 111-122.
Organisms: Thermococcus litoralis
Substrates and products: 4-nitrophenyl laurate + H2O -> 4-nitrophenol + laurate; 4-nitrophenyl palmitate + H2O -> 4-nitrophenol + palmitate; N-acetyl-L-phenylalanine methyl ester + H2O -> N-acetyl-L-phenylalanine + methanol

Angkawidjaja, C.; Koga, Y.; Takano, K.; Kanaya, S. Structure and stability of a thermostable carboxylesterase from the thermoacidophilic archaeon Sulfolobus tokodaii (2012), FEBS J., 279, 3071-3084.
Organisms: Sulfurisphaera tokodaii, Sulfurisphaera tokodaii 7
Protein: ST0071 (Q976W8) [Sulfurisphaera tokodaii, Sulfurisphaera tokodaii 7]
Substrates and products: 4-nitrophenyl acetate + H2O -> 4-nitrophenol + acetate (the acyl-length selectivity of the proteins against 4-nitrophenyl ester substrates in the order of decreasing efficiency: C8, C6, C4, C3, C2) [Sulfurisphaera tokodaii, Sulfurisphaera tokodaii 7]; 4-nitrophenyl butanoate + H2O -> 4-nitrophenol + butanoate (the acyl-length selectivity of the proteins against 4-nitrophenyl ester substrates in the order of decreasing efficiency: C8, C6, C4, C3, C2) [Sulfurisphaera tokodaii, Sulfurisphaera tokodaii 7]; 4-nitrophenyl hexanoate + H2O -> 4-nitrophenol + hexanoate (the acyl-length selectivity of the proteins against 4-nitrophenyl ester substrates in the order of decreasing efficiency: C8, C6, C4, C3, C2) [Sulfurisphaera tokodaii, Sulfurisphaera tokodaii 7]; 4-nitrophenyl octanoate + H2O -> 4-nitrophenol + octanoate (the acyl-length selectivity of the proteins against 4-nitrophenyl ester substrates in the order of decreasing efficiency: C8, C6, C4, C3, C2) [Sulfurisphaera tokodaii, Sulfurisphaera tokodaii 7]; 4-nitrophenyl propanoate + H2O -> 4-nitrophenol + propanoate (the acyl-length selectivity of the proteins against 4-nitrophenyl ester substrates in the order of decreasing efficiency: C8, C6, C4, C3, C2) [Sulfurisphaera tokodaii, Sulfurisphaera tokodaii 7]
Variants: R267E (the dimerized state of the mutant enzyme is unstable under denaturing conditions or at high temperature. The crystal structure is highly similar to that of wild-type enzyme with only slight differences in atomic coordinates. The optimum temperature of the mutant is reduced relative to that of wild-type enzyme. At pH 3 and 4 the mutant enzyme has a TM-value similar to that of wild-type enzyme. At pH 7 the mutant enzyme has a TM-value lower than that of the wild-type enzyme) [Sulfurisphaera tokodaii]; R267G (the dimerized state of the mutant enzyme is unstable under denaturing conditions or at high temperature. The crystal structure is highly similar to that of wild-type enzyme with only slight differences in atomic coordinates. The optimum temperature of the mutant is reduced relative to that of wild-type enzyme. At pH 3 and 4 the mutant enzyme has a TM-value similar to that of wild-type enzyme. At pH 7 the mutant enzyme has a TM-value lower than that of the wild-type enzyme) [Sulfurisphaera tokodaii]; R267K (the optimum temperature of the mutant enzyme is similar to that of wild-type enzyme. At pH 3 and 4 the mutant enzyme has a TM-value similart to that of wild-type enzyme. At pH 7 the mutant enzyme has a TM-value lower than that of the wild-type enzyme) [Sulfurisphaera tokodaii]
Subunits: dimer (R267 is important for the dimer integrity of Sto-Est that contributes to its overall stability) [Sulfurisphaera tokodaii]; monomer (protein exhibits activity even in the monomeric form) [Sulfurisphaera tokodaii]
pH optimum: 6 (wild-type enzyme and R267 mutants) [Sulfurisphaera tokodaii]
Temperature optimum: 60 °C (mutant enzyme R267E) [Sulfurisphaera tokodaii]; 80 °C (wild-type enzyme) [Sulfurisphaera tokodaii]
Temperature range: 30-80 °C (30°C: about 55% of maximal activity, 80°C: about 60% of maximal activity, mutant enzyme R267E) [Sulfurisphaera tokodaii]; 50-90 °C (50°C: about 50% of maximal activity, 90°C: about 70% of maximal activity, wild-type enzyme) [Sulfurisphaera tokodaii]
Thermal stability: 60 °C (Tm-value at pH 3.0, wild-type enzyme) [Sulfurisphaera tokodaii]; 72 °C (Tm-value at pH 4.0, wild-type enzyme) [Sulfurisphaera tokodaii]; 76 °C (Tm-value at pH 6.0 and 7.0, mutant enzyme R267E) [Sulfurisphaera tokodaii]; 81 °C (Tm-value at pH 6.0, wild-type enzyme) [Sulfurisphaera tokodaii]; 83 °C (Tm-value at pH 5.0, wild-type enzyme) [Sulfurisphaera tokodaii]; 86 °C (Tm-value at pH 9.0, wild-type enzyme) [Sulfurisphaera tokodaii]; 87 °C (Tm-value at pH 7.0, wild-type enzyme) [Sulfurisphaera tokodaii]
Crystal structure: sitting-drop vapor diffusion technique, the structures of R267E, R267G and R267K are highly similar to that of Sto-Est with only slight differences in atomic coordinates [Sulfurisphaera tokodaii]
Cloning: overproduction in Escherichia coli [Sulfurisphaera tokodaii]
Names used: Sto-Est [Sulfurisphaera tokodaii]

Arpigny, J.L.; Jendrossek, D.; Jaeger, K.E. A novel heat-stable lipolytic enzyme from Sulfolobus acidocaldarius DSM 639 displaying similarity to polyhydroxyalkanoate depolymerases (1998), FEMS Microbiol. Lett., 167, 69-73.
Organisms: Sulfolobus acidocaldarius, Sulfolobus acidocaldarius DSM 639
Protein: sal (O73957) [Sulfolobus acidocaldarius, Sulfolobus acidocaldarius DSM 639]
Substrates and products: 1,2-O-dilauryl-rac-glycero-3-glutaric acid-resorufin ester + H2O -> ? [Sulfolobus acidocaldarius, Sulfolobus acidocaldarius DSM 639]; 4-nitrophenyl butyrate + H2O -> 4-nitrophenol + butyrate [Sulfolobus acidocaldarius, Sulfolobus acidocaldarius DSM 639]; no activity towards various granular polyhydroxyalkanoates [Sulfolobus acidocaldarius, Sulfolobus acidocaldarius DSM 639]; tributyrin + H2O -> ? (no activity with triolein, suggesting that this lipolytic enzyme is not a true lipase) [Sulfolobus acidocaldarius, Sulfolobus acidocaldarius DSM 639]
Thermal stability: 60 °C (120 min, about 5% loss of activity) [Sulfolobus acidocaldarius]; 80 °C (30 min, about 40% loss of activity. 60 min, 60% loss of activity. 120 min, about 80% loss of activity) [Sulfolobus acidocaldarius]
Names used: Est1 [Sulfolobus acidocaldarius]

Young, D.D.; Nichols. J.; Kelly, R.M.; Deiters, A. Microwave activation of enzymatic catalysis (2008), J. Am. Chem. Soc., 130, 10048-10049.
Organisms: Saccharolobus solfataricus, Saccharolobus solfataricus P1
Activators (+): microwave irradiation (300 W) significantly stimulates activity [Saccharolobus solfataricus]
Names used: SSoP1 CE [Saccharolobus solfataricus]

Nam, J.-K.; Park, Y.-J.; Lee, H.-B. Cloning, expression, purification, and characterization of a thermostable esterase from the archaeon Sulfolobus solfataricus P1 (2013), J. Mol. Catal. B, 94, 95-103.
Organisms: Saccharolobus solfataricus, Saccharolobus solfataricus P1
Protein: M5DDN2 [Saccharolobus solfataricus, Saccharolobus solfataricus P1]
Substrates and products: 4-nitrophenyl butyrate + H2O -> 4-nitrophenol + butyrate [Saccharolobus solfataricus, Saccharolobus solfataricus P1]; 4-nitrophenyl decanoate + H2O -> 4-nitrophenol + decanoate [Saccharolobus solfataricus, Saccharolobus solfataricus P1]; 4-nitrophenyl dodecanoate + H2O -> 4-nitrophenol + dodecanoate [Saccharolobus solfataricus, Saccharolobus solfataricus P1]; 4-nitrophenyl hexadecanoate + H2O -> 4-nitrophenol + palmitate [Saccharolobus solfataricus]; 4-nitrophenyl hexanoate + H2O -> 4-nitrophenol + hexanoate [Saccharolobus solfataricus, Saccharolobus solfataricus P1]; 4-nitrophenyl octanoate + H2O -> 4-nitrophenol + octanoate [Saccharolobus solfataricus, Saccharolobus solfataricus P1]
Metals and ions: the enzyme does not require a divalent cation for activity [Saccharolobus solfataricus]
Inhibitors (-): diethylfluorophosphate (0.01 mM, 30°C, 30 min, 75% inhibition) [Saccharolobus solfataricus]; diphenylamine-2-carboxylate (5 mM, 30°C, 30 min, 77% inhibition) [Saccharolobus solfataricus]; eserine (5 mM, 30°C, 30 min, 18% inhibition) [Saccharolobus solfataricus]; paraoxon (5 mM, 30°C, 30 min, 90% inhibition) [Saccharolobus solfataricus]; PCMB (5 mM, 30°C, 30 min, 72% inhibition) [Saccharolobus solfataricus]
KM: 0.024 mM for 4-nitrophenyl decanoate (pH 8.0, 60°C) [Saccharolobus solfataricus]; 0.029 mM for 4-nitrophenyl octanoate (pH 8.0, 60°C) [Saccharolobus solfataricus]; 0.037 mM for 4-nitrophenyl dodecanoate (pH 8.0, 60°C) [Saccharolobus solfataricus]; 0.051 mM for 4-nitrophenyl hexanoate (pH 8.0, 60°C) [Saccharolobus solfataricus]; 0.13 mM for 4-nitrophenyl hexadecanoate (pH 8.0, 60°C) [Saccharolobus solfataricus]; 0.222 mM for 4-nitrophenyl butyrate (pH 8.0, 60°C) [Saccharolobus solfataricus]
kcat: 861 s-1 for 4-nitrophenyl butyrate (pH 8.0, 60°C) [Saccharolobus solfataricus]; 1138 s-1 for 4-nitrophenyl hexadecanoate (pH 8.0, 60°C) [Saccharolobus solfataricus]; 1312 s-1 for 4-nitrophenyl dodecanoate (pH 8.0, 60°C) [Saccharolobus solfataricus]; 1476 s-1 for 4-nitrophenyl hexanoate (pH 8.0, 60°C) [Saccharolobus solfataricus]; 1491 s-1 for 4-nitrophenyl octanoate (pH 8.0, 60°C) [Saccharolobus solfataricus]; 2337 s-1 for 4-nitrophenyl decanoate (pH 8.0, 60°C) [Saccharolobus solfataricus]
kcat/KM: 3900 mM-1 s-1 for 4-nitrophenyl butyrate (pH 8.0, 60°C) [Saccharolobus solfataricus]; 8700 mM-1 s-1 for 4-nitrophenyl hexadecanoate (pH 8.0, 60°C) [Saccharolobus solfataricus]; 29100 mM-1 s-1 for 4-nitrophenyl hexanoate (pH 8.0, 60°C) [Saccharolobus solfataricus]; 35900 mM-1 s-1 for 4-nitrophenyl dodecanoate (pH 8.0, 60°C) [Saccharolobus solfataricus]; 51800 mM-1 s-1 for 4-nitrophenyl octanoate (pH 8.0, 60°C) [Saccharolobus solfataricus]; 97400 mM-1 s-1 for 4-nitrophenyl decanoate (pH 8.0, 60°C) [Saccharolobus solfataricus]
Specific activity: 1392 µmol/min/mg (pH 8.0, 60°C, purified enzyme) [Saccharolobus solfataricus]
Variants: D266N (specific activity of the mutant enzyme is 2% of the wild-type activity) [Saccharolobus solfataricus]; H295N (specific activity of the mutant enzyme is 2% of the wild-type activity) [Saccharolobus solfataricus]; S144A (specific activity of the mutant enzyme is 1% of the wild-type activity) [Saccharolobus solfataricus]; S144C (specific activity of the mutant enzyme is 5% of the wild-type activity) [Saccharolobus solfataricus]
Subunits: monomer (1 * 35000, SDS-PAGE) [Saccharolobus solfataricus]; monomer (1 * 34260, calculated from sequence) [Saccharolobus solfataricus]
Molecular weight: 34260 Da (1 * 34260, calculated from sequence) [Saccharolobus solfataricus]; 35000 Da (gel filtration) [Saccharolobus solfataricus]
pH optimum: 8 [Saccharolobus solfataricus]
pH range: 5-9 (pH 5.0: about 40% of maximal activity, pH 9.0: about 50% of maximal activity) [Saccharolobus solfataricus]
Temperature optimum: 80 °C [Saccharolobus solfataricus]
Temperature range: 70-90 °C (70°C: about 55% of maximal activity, 90°C: about 80% of maximal activity) [Saccharolobus solfataricus]
Thermal stability: 50 °C (120 h, stable) [Saccharolobus solfataricus]; 80 °C (120 h, 70% loss of activity) [Saccharolobus solfataricus]
Organic solvents: 2-propanol (90%, 30°C, 30 min, stable) [Saccharolobus solfataricus]; Ethanol (90%, 30°C, 30 min, stable) [Saccharolobus solfataricus]; Methanol (90%, 30°C, 30 min, stable) [Saccharolobus solfataricus]; SDS (5%, 30°C, 30 min, about 70% loss of activity) [Saccharolobus solfataricus]; urea (8 M, 30°C, 30 min, about 80% loss of activity) [Saccharolobus solfataricus]
Cloning: expression in Escherichia coli [Saccharolobus solfataricus]

Weia, T.; Fenga, S.; Shenb, Y.; Hea, P.; Maa, G.; Yua, X.; Zhang, F.; Mao, D. Characterization of a novel thermophilic pyrethroid-hydrolyzing carboxylesterase from Sulfolobus tokodaii into a new family (2013), J. Mol. Catal. B, 97, 225-232.
Organisms: Sulfurisphaera tokodaii, Sulfurisphaera tokodaii 7
Protein: ST2026 (Q96Z02) [Sulfurisphaera tokodaii, Sulfurisphaera tokodaii 7]
Substrates and products: 4-nitrophenyl acetate + H2O -> 4-nitrophenol + acetate [Sulfurisphaera tokodaii, Sulfurisphaera tokodaii 7]; 4-nitrophenyl butyrate + H2O -> 4-nitrophenol + butyrate (most preferable substrate) [Sulfurisphaera tokodaii, Sulfurisphaera tokodaii 7]; 4-nitrophenyl decanoate + H2O -> 4-nitrophenol + decanoate [Sulfurisphaera tokodaii, Sulfurisphaera tokodaii 7]; 4-nitrophenyl dodecanoate + H2O -> 4-nitrophenol + dodecanoate [Sulfurisphaera tokodaii, Sulfurisphaera tokodaii 7]; 4-nitrophenyl hexadecanoate + H2O -> 4-nitrophenol + hexadecanoate [Sulfurisphaera tokodaii]; 4-nitrophenyl octanoate + H2O -> 4-nitrophenol + octanoate [Sulfurisphaera tokodaii, Sulfurisphaera tokodaii 7]; 4-nitrophenyl tetradecanoate + H2O -> 4-nitrophenol + tetradecanoate [Sulfurisphaera tokodaii]
Metals and ions: 5 mM of various metal ions (Ca2+, Mg2+, Mn2+, Co2+,Ni2+, Na+, and K+) do not significantly affect the enzymatic activity after incubation for 60 min at room temperature [Sulfurisphaera tokodaii]
Inhibitors (-): acetone (50% (v/v), 2 h incubation, 60% loss of activity) [Sulfurisphaera tokodaii]; chloroform (50% (v/v), 2 h incubation, 66% loss of activity) [Sulfurisphaera tokodaii]; Co2+ (5 mM, 38% inhibition) [Sulfurisphaera tokodaii]; Cu2+ (5 mM, 57% inhibition; 5 mM, reduces the esterase activity to 43%) [Sulfurisphaera tokodaii]; diethyldicarbonate (5 mM,% inhibition) [Sulfurisphaera tokodaii]; diethylpyrocarbonate (5 mM,% inhibition) [Sulfurisphaera tokodaii]; dimethylformamide (50% (v/v), 2 h incubation, 72% loss of activity) [Sulfurisphaera tokodaii]; DTT (5 mM,% inhibition) [Sulfurisphaera tokodaii]; EDTA (5 mM, 17% inhibition) [Sulfurisphaera tokodaii]; ethanol (50% (v/v), 2 h incubation, 67% loss of activity) [Sulfurisphaera tokodaii]; Fe2+ (5 mM, 81% inhibition; 5 mM, reduces the esterase activity to 19%) [Sulfurisphaera tokodaii]; formaldehyde (20% (v/v), 2 h incubation, 81% loss of activity) [Sulfurisphaera tokodaii]; heptane (20% (v/v), 2 h incubation, 88% loss of activity) [Sulfurisphaera tokodaii]; methanol (50% (v/v), 2 h incubation, 58% loss of activity) [Sulfurisphaera tokodaii]; Mn2+ (5 mM, 27% inhibition) [Sulfurisphaera tokodaii]; n-hexane (20% (v/v), 2 h incubation, 67% loss of activity) [Sulfurisphaera tokodaii]; Ni2+ (5 mM, 22% inhibition) [Sulfurisphaera tokodaii]; PMSF (5 mM, complete inhibition) [Sulfurisphaera tokodaii]; Propanol (50% (v/v), 2 h incubation, 59% loss of activity) [Sulfurisphaera tokodaii]; SDS (5% (w/v), 90% inhibition) [Sulfurisphaera tokodaii]; Toluene (20% (v/v), 2 h incubation, 86% loss of activity) [Sulfurisphaera tokodaii]; Triton X-100 (5% (w/v), 42% inhibition) [Sulfurisphaera tokodaii]; Tween 20 (5% (w/v), 28% inhibition) [Sulfurisphaera tokodaii]; Tween 80 (5% (w/v), 38% inhibition) [Sulfurisphaera tokodaii]; Zn2+ (5 mM, 87% inhibition; 5 mM, reduces the esterase activity to 13%) [Sulfurisphaera tokodaii]
KM: 0.005 mM for 4-nitrophenyl hexadecanoate (pH 9.0, 80°C) [Sulfurisphaera tokodaii]; 0.0051 mM for 4-nitrophenyl hexadecanoate (pH 9.0, 80°C) [Sulfurisphaera tokodaii]; 0.009 mM for 4-nitrophenyl tetradecanoate (pH 9.0, 80°C) [Sulfurisphaera tokodaii]; 0.0094 mM for 4-nitrophenyl tetradecanoate (pH 9.0, 80°C) [Sulfurisphaera tokodaii]; 0.015 mM for 4-nitrophenyl dodecanoate (pH 9.0, 80°C) [Sulfurisphaera tokodaii]; 0.033 mM for 4-nitrophenyl decanoate (pH 9.0, 80°C) [Sulfurisphaera tokodaii]; 0.152 mM for 4-nitrophenyl octanoate (pH 9.0, 80°C) [Sulfurisphaera tokodaii]; 0.153 mM for 4-nitrophenyl octanoate (pH 9.0, 80°C) [Sulfurisphaera tokodaii]; 0.239 mM for 4-nitrophenyl butyrate (pH 9.0, 80°C) [Sulfurisphaera tokodaii]; 0.464 mM for 4-nitrophenyl acetate (pH 9.0, 80°C) [Sulfurisphaera tokodaii]
kcat: 0.03 s-1 for 4-nitrophenyl hexadecanoate (pH 9.0, 80°C) [Sulfurisphaera tokodaii]; 0.11 s-1 for 4-nitrophenyl tetradecanoate (pH 9.0, 80°C) [Sulfurisphaera tokodaii]; 0.2 s-1 for 4-nitrophenyl dodecanoate (pH 9.0, 80°C) [Sulfurisphaera tokodaii]; 1.5 s-1 for 4-nitrophenyl decanoate (pH 9.0, 80°C) [Sulfurisphaera tokodaii]; 21.1 s-1 for 4-nitrophenyl octanoate (pH 9.0, 80°C) [Sulfurisphaera tokodaii]; 58.9 s-1 for 4-nitrophenyl butyrate (pH 9.0, 80°C) [Sulfurisphaera tokodaii]; 74.6 s-1 for 4-nitrophenyl acetate (pH 9.0, 80°C) [Sulfurisphaera tokodaii]
kcat/KM: 5.9 mM-1 s-1 for 4-nitrophenyl hexadecanoate (pH 9.0, 80°C) [Sulfurisphaera tokodaii]; 11.7 mM-1 s-1 for 4-nitrophenyl tetradecanoate (pH 9.0, 80°C) [Sulfurisphaera tokodaii]; 13.5 mM-1 s-1 for 4-nitrophenyl dodecanoate (pH 9.0, 80°C) [Sulfurisphaera tokodaii]; 45.7 mM-1 s-1 for 4-nitrophenyl decanoate (pH 9.0, 80°C) [Sulfurisphaera tokodaii]; 138 mM-1 s-1 for 4-nitrophenyl octanoate (pH 9.0, 80°C) [Sulfurisphaera tokodaii]; 160.7 mM-1 s-1 for 4-nitrophenyl acetate (pH 9.0, 80°C) [Sulfurisphaera tokodaii]; 246.3 mM-1 s-1 for 4-nitrophenyl butyrate (pH 9.0, 80°C) [Sulfurisphaera tokodaii]
Specific activity: 13 µmol/min/mg (substrate: 4-nitrophenyl hexadecanoate, pH 9.0, 80°C) [Sulfurisphaera tokodaii]; 19 µmol/min/mg (substrate: 4-nitrophenyl tetradecanoate, pH 9.0, 80°C) [Sulfurisphaera tokodaii]; 37 µmol/min/mg (substrate: 4-nitrophenyl dodecanoate, pH 9.0, 80°C) [Sulfurisphaera tokodaii]; 56 µmol/min/mg (substrate: 4-nitrophenyl decanoate, pH 9.0, 80°C) [Sulfurisphaera tokodaii]; 189 µmol/min/mg (substrate: 4-nitrophenyl octanoate, pH 9.0, 80°C) [Sulfurisphaera tokodaii]; 213 µmol/min/mg (substrate: 4-nitrophenyl acetate, pH 9.0, 80°C) [Sulfurisphaera tokodaii]; 354 µmol/min/mg (substrate: 4-nitrophenyl butyrate, pH 9.0, 80°C) [Sulfurisphaera tokodaii]; 3542 µmol/min/mg (pH 9.0, 80°C, substrate: 4-nitrophenyl butyrate) [Sulfurisphaera tokodaii]
Subunits: x * 37000, SDS-PAGE [Sulfurisphaera tokodaii]; x * 37400, calculated from sequence [Sulfurisphaera tokodaii]
Molecular weight: 37000 Da (x * 37000, SDS-PAGE) [Sulfurisphaera tokodaii]; 37400 Da (x * 37400, calculated from sequence) [Sulfurisphaera tokodaii]
pH optimum: 9 [Sulfurisphaera tokodaii]; 9 (substrate: 4-nitrophenyl butyrate) [Sulfurisphaera tokodaii]
pH range: 7-11 (pH 7.0: about 40% of maximal activity, pH 11: about 40% of maximal activity, substrate: 4-nitrophenyl butyrate) [Sulfurisphaera tokodaii]
Temperature optimum: 80 °C [Sulfurisphaera tokodaii]; 80 °C (substrate: 4-nitrophenyl butyrate) [Sulfurisphaera tokodaii]
Temperature range: 50-95 °C (50°C: about 40% of maximal activity, 95°C: about 50% of maximal activity) [Sulfurisphaera tokodaii]; 50-95 °C (50°C: about 40% of maximal activity, 95°C: about 50% of maximal activity, substrate: 4-nitrophenyl butyrate) [Sulfurisphaera tokodaii]
pH stability: 8-10 (80°C, 60 min, 80% of maximal activity) [Sulfurisphaera tokodaii]; 8-10 (80°C, 60 min, the enzyme maintains over 80% of its maximal activity) [Sulfurisphaera tokodaii]
Thermal stability: 70 °C (stable for at least 240 min) [Sulfurisphaera tokodaii]; 90 °C (half-life: 180 min) [Sulfurisphaera tokodaii]
Organic solvents: Acetone (50% (v/v), 2 h incubation, 60% loss of activity, substrate: 4-nitrophenyl butyrate) [Sulfurisphaera tokodaii]; Acetone (50% (v/v), pH 9.0, 30°C, 60% loss of activity) [Sulfurisphaera tokodaii]; chloroform (50% (v/v), 2 h incubation, 66% loss of activity, substrate: 4-nitrophenyl butyrate) [Sulfurisphaera tokodaii]; chloroform (50% (v/v), pH 9.0, 30°C, 66% loss of activity) [Sulfurisphaera tokodaii]; dimethyl formamide (50% (v/v), 2 h incubation, 72% loss of activity, substrate: 4-nitrophenyl butyrate) [Sulfurisphaera tokodaii]; dimethylformamide (50% (v/v), pH 9.0, 30°C, 72% loss of activity) [Sulfurisphaera tokodaii]; Ethanol (50% (v/v), 2 h incubation, 67% loss of activity, substrate: 4-nitrophenyl butyrate) [Sulfurisphaera tokodaii]; Ethanol (50% (v/v), pH 9.0, 30°C, 67% loss of activity) [Sulfurisphaera tokodaii]; formaldehyde (20% (v/v), 2 h incubation, 81% loss of activity, substrate: 4-nitrophenyl butyrate) [Sulfurisphaera tokodaii]; formaldehyde (50% (v/v), pH 9.0, 30°C, 81% loss of activity) [Sulfurisphaera tokodaii]; heptane (20% (v/v), 2 h incubation, 88% loss of activity, substrate: 4-nitrophenyl butyrate) [Sulfurisphaera tokodaii]; heptane (50% (v/v), pH 9.0, 30°C, 88% loss of activity) [Sulfurisphaera tokodaii]; Methanol (50% (v/v), 2 h incubation, 58% loss of activity, substrate: 4-nitrophenyl butyrate) [Sulfurisphaera tokodaii]; Methanol (50% (v/v), pH 9.0, 30°C, 58% loss of activity) [Sulfurisphaera tokodaii]; n-hexane (20% (v/v), 2 h incubation, 67% loss of activity, substrate: 4-nitrophenyl butyrate) [Sulfurisphaera tokodaii]; n-hexane (50% (v/v), pH 9.0, 30°C, 77% loss of activity) [Sulfurisphaera tokodaii]; propanol (50% (v/v), 2 h incubation, 59% loss of activity, substrate: 4-nitrophenyl butyrate) [Sulfurisphaera tokodaii]; propanol (50% (v/v), pH 9.0, 30°C, 59% loss of activity) [Sulfurisphaera tokodaii]; toluene (20% (v/v), 2 h incubation, 86% loss of activity, substrate: 4-nitrophenyl butyrate) [Sulfurisphaera tokodaii]; toluene (50% (v/v), pH 9.0, 30°C, 86% loss of activity) [Sulfurisphaera tokodaii]
Cloning: overexpressed in Escherichia coli [Sulfurisphaera tokodaii]
Application: degradation (the enzyme can efficiently hydrolyze a wide range of synthetic pyrethroids including fenpropathrin, permethrin, cypermethrin, cyhalothrin, deltamethrin and bifenthrin, which makes it a potential candidate for the detoxification of pyrethroids for the purpose of biodegradation) [Sulfurisphaera tokodaii]; environmental protection (the enzyme can efficiently hydrolyze a wide range of synthetic pyrethroids including fenpropathrin, permethrin, cypermethrin, cyhalothrin, deltamethrin and bifenthrin, which makes it a potential candidate for the detoxification of pyrethroids for the purpose of biodegradation) [Sulfurisphaera tokodaii]
Names used: EstSt7 [Sulfurisphaera tokodaii]; ST2026 [Sulfurisphaera tokodaii]; ST2026 (locus name) [Sulfurisphaera tokodaii]

Wada, R., Kumon, T., Kourist, R., Ohta, H., Uemura, D., Yoshida, S., Miyamoto, K. Thermally driven asymmetric domino reaction catalyzed by a thermostable esterase and its variants (2013), Tetrahedron Lett., 54, 1921-1923.
Organisms: Sulfurisphaera tokodaii, Sulfurisphaera tokodaii 7
Protein: ST0071 (Q976W8) [Sulfurisphaera tokodaii, Sulfurisphaera tokodaii 7]
Substrates and products: 4-nitrophenyl butyrate + H2O -> 4-nitrophenol + butyrate [Sulfurisphaera tokodaii, Sulfurisphaera tokodaii 7]; diethyl (6-methoxynaphthalen-2-yl)(methyl)propanedioate + H2O -> ethanol + (2S)-3-ethoxy-2-(6-methoxynaphthalen-2-yl)-2-methyl-3-oxopropanoic acid [Sulfurisphaera tokodaii, Sulfurisphaera tokodaii 7]; diethyl methyl(phenyl)propanedioate + H2O -> ethanol + (2S)-3-ethoxy-2-methyl-3-oxo-2-phenylpropanoic acid [Sulfurisphaera tokodaii, Sulfurisphaera tokodaii 7]; ethyl (2S)-2-(6-methoxynaphthalen-2-yl)propanoate + H2O -> ethanol + (2S)-2-(6-methoxynaphthalen-2-yl)propanoate [Sulfurisphaera tokodaii, Sulfurisphaera tokodaii 7]; ethyl (2S)-2-phenylpropanoate + H2O -> ethanol + (2S)-2-phenylpropanoate [Sulfurisphaera tokodaii, Sulfurisphaera tokodaii 7]
Variants: A179K (increased stereoselectivity in synthesis of naproxen compared to the wild-type enzyme, (S)-selective, 64% enantioneric excess (compared to wild-type value 21% enantiomeric excess)) [Sulfurisphaera tokodaii]; A179M/198E (increased stereoselectivity in synthesis of naproxen compared to the wild-type enzyme, (S)-selective, 18% enantioneric excess (compared to wild-type value 21% enantiomeric excess)) [Sulfurisphaera tokodaii]; A179M/198Y (increased stereoselectivity in synthesis of naproxen compared to the wild-type enzyme, (S)-selective, 31% enantioneric excess (compared to wild-type value 21% enantiomeric excess)) [Sulfurisphaera tokodaii]; I203E (increased stereoselectivity in synthesis of naproxen compared to the wild-type enzyme, (S)-selective, 52% enantioneric excess (compared to wild-type value 21% enantiomeric excess)) [Sulfurisphaera tokodaii]; I203R (increased stereoselectivity in synthesis of naproxen compared to the wild-type enzyme, (S)-selective, 63% enantioneric excess (compared to wild-type value 21% enantiomeric excess)) [Sulfurisphaera tokodaii]
pH optimum: 7 (assay at) [Sulfurisphaera tokodaii]
Temperature optimum: 70 °C (assay at) [Sulfurisphaera tokodaii]
Cloning: expressed in Escherichia coli [Sulfurisphaera tokodaii]
Application: synthesis (synthesis of (S)-alpha-arylpropionates (profens). The reaction proceeds via enantioselective hydrolysis of the malonic acid ester to the monoester. Cleavage of the carboxyl group at the active site of the enzyme leads to the formation of the prochiral intermediate, which is then protonated to give the enantioenriched monoacid. Engineering of the active site gives rise to a variant with good stereoselectivity. As the esterase-catalyzed domino reaction does not need external cofactors and allows a theoretical yield of 100%) [Sulfurisphaera tokodaii]
Names used: Est0071 [Sulfurisphaera tokodaii]; ST0071 (locus name) [Sulfurisphaera tokodaii]

Cong, F.; Xing, K.; Gao, R.; Cao, S.; Zhang, G. Enhanced activity and enantioselectivity of a hyperthermophilic esterase from archaeon Aeropyrum pernix K1 by acetone treatment (2011), Appl. Biochem. Biotechnol., 165, 795-801.
Organisms: Aeropyrum pernix, Aeropyrum pernix DSM 11879
Protein: APE_1547.1 (Q9YBQ2) [Aeropyrum pernix, Aeropyrum pernix DSM 11879]
Substrates and products: 2-octanyl acetate + H2O -> 2-octanol + acetate (the mutant enzyme R11G/L36P/V225A/I551L/A564T treated twice with acetone has a 9fold increase for enantioselectivity in resolution of 2-octanyl acetate relative to that purified by Ni-chelating column, but the wild-type enzyme is less sensitive to acetone in terms of enantioselectivity) [Aeropyrum pernix, Aeropyrum pernix DSM 11879]; 4-nitrophenyl octanoate + H2O -> 4-nitrophenol + octanoate (acetone is utilized to purify wild-type and mutant enzymes to improve their activity and enantioselectivity) [Aeropyrum pernix, Aeropyrum pernix DSM 11879]
Activators (+): glycerol (some increase for the activity of the wild-type enzyme treated with acetone) [Aeropyrum pernix]
Inhibitors (-): glycerol (inhibition of mutant enzyme R11G/L36P/V225A/I551L/A564T no matter that it is or is not treated by acetone) [Aeropyrum pernix]; Tween-80 (inhibition of wild-type and mutant enzyme R11G/L36P/V225A/I551L/A564T no matter that they are or are not treated by acetone) [Aeropyrum pernix]
Variants: R11G/L36P/V225A/I551L/A564T (in the resolution of 2-octanol acetate, the acetone-treated mutant A has a 9fold enantioselective increase relative to that purified by Ni-chelating column) [Aeropyrum pernix]
pH optimum: acetone treatment shifts the optimum pH of wild-type and mutant enzymes [Aeropyrum pernix]; 8 (assay at) [Aeropyrum pernix]; 8 (wild-type enzyme purified by Ni-chelating column) [Aeropyrum pernix]; 8.3 (mutant enzyme R11G/L36P/V225A/I551L/A564T purified by Ni-chelating column) [Aeropyrum pernix]; 9 (wild-type enzyme purified by acetone treatment, mutant enzyme R11G/L36P/V225A/I551L/A564T purified by acetone treatment) [Aeropyrum pernix]
Temperature optimum: 98 °C [Aeropyrum pernix]
Purification: acetone is utilized to purify wild-type and mutant enzymes to improve their activity and enantioselectivity [Aeropyrum pernix]
Names used: APE1547 [Aeropyrum pernix]

Hotta, Y.; Ezaki, S.; Atomi, H.; Imanaka, T. Extremely stable and versatile carboxylesterase from a hyperthermophilic archaeon (2002), Appl. Environ. Microbiol., 68, 3925-3931.
Organisms: Pyrobaculum calidifontis, Pyrobaculum calidifontis VA1
Protein: Pc-est (Q8NKS0) [Pyrobaculum calidifontis, Pyrobaculum calidifontis VA1]
Substrates and products: 4-nitrophenyl acetate + H2O -> 4-nitrophenol + acetate [Pyrobaculum calidifontis, Pyrobaculum calidifontis VA1]; 4-nitrophenyl butanoate + H2O -> 4-nitrophenol + butanoate [Pyrobaculum calidifontis]; 4-nitrophenyl hexanoate + H2O -> 4-nitrophenol + hexanoate [Pyrobaculum calidifontis, Pyrobaculum calidifontis VA1]; 4-nitrophenyl octanoate + H2O -> 4-nitrophenol + octanoate [Pyrobaculum calidifontis]; 4-nitrophenyl pentanoate + H2O -> 4-nitrophenol + pentanoate [Pyrobaculum calidifontis, Pyrobaculum calidifontis VA1]; 4-nitrophenyl propanoate + H2O -> 4-nitrophenol + propanoate [Pyrobaculum calidifontis]; butyl acetate + H2O -> butanol + acetate [Pyrobaculum calidifontis]; ethyl acetate + H2O -> ethanol + acetate [Pyrobaculum calidifontis, Pyrobaculum calidifontis VA1]; isobutyl acetate + H2O -> isobutanol + acetate [Pyrobaculum calidifontis]; isopropyl acetate + H2O -> isopropanol + acetate [Pyrobaculum calidifontis]; methyl acetate + H2O -> methanol + acetate [Pyrobaculum calidifontis, Pyrobaculum calidifontis VA1]; octyl acetate + H2O -> octanol + acetate [Pyrobaculum calidifontis]; propyl acetate + H2O -> propanol + acetate [Pyrobaculum calidifontis]; sec-butyl acetate + H2O -> sec-butanol + acetate [Pyrobaculum calidifontis]; tert-butyl acetate + H2O -> tert-butanol + acetate [Pyrobaculum calidifontis]
Inhibitors (-): diethyldicarbonate (2.0 mM, 98% inhibition) [Pyrobaculum calidifontis]; PMSF (0.025, 94% inhibition) [Pyrobaculum calidifontis]
KM: 0.044 mM for 4-nitrophenyl hexanoate (pH 7.1, 70°C) [Pyrobaculum calidifontis]; 0.051 mM for 4-nitrophenyl octanoate (pH 7.1, 70°C) [Pyrobaculum calidifontis]; 0.071 mM for 4-nitrophenyl pentanoate (pH 7.1, 70°C) [Pyrobaculum calidifontis]; 0.164 mM for 4-nitrophenyl butanoate (pH 7.1, 70°C) [Pyrobaculum calidifontis]; 0.348 mM for 4-nitrophenyl propanoate (pH 7.1, 70°C) [Pyrobaculum calidifontis]
kcat: 1480 s-1 for 4-nitrophenyl propanoate (pH 7.1, 70°C) [Pyrobaculum calidifontis]; 1600 s-1 for 4-nitrophenyl octanoate (pH 7.1, 70°C) [Pyrobaculum calidifontis]; 1690 s-1 for 4-nitrophenyl butanoate (pH 7.1, 70°C) [Pyrobaculum calidifontis]; 2070 s-1 for 4-nitrophenyl pentanoate (pH 7.1, 70°C) [Pyrobaculum calidifontis]; 2620 s-1 for 4-nitrophenyl hexanoate (pH 7.1, 70°C) [Pyrobaculum calidifontis]
kcat/KM: 4300 mM-1 s-1 for 4-nitrophenyl propanoate (pH 7.1, 70°C) [Pyrobaculum calidifontis]; 10000 mM-1 s-1 for 4-nitrophenyl butanoate (pH 7.1, 70°C) [Pyrobaculum calidifontis]; 29000 mM-1 s-1 for 4-nitrophenyl pentanoate (pH 7.1, 70°C) [Pyrobaculum calidifontis]; 31000 mM-1 s-1 for 4-nitrophenyl octanoate (pH 7.1, 70°C) [Pyrobaculum calidifontis]; 59000 mM-1 s-1 for 4-nitrophenyl hexanoate (pH 7.1, 70°C) [Pyrobaculum calidifontis]
Specific activity: 160 µmol/min/mg (pH 7.1, 70°C, substrate: methyl acetate) [Pyrobaculum calidifontis]; 272 µmol/min/mg (pH 7.1, 70°C, substrate: tert-butyl acetate) [Pyrobaculum calidifontis]; 313 µmol/min/mg (pH 7.1, 70°C, substrate: ethyl acetate) [Pyrobaculum calidifontis]; 390 µmol/min/mg (pH 7.1, 70°C, substrate: isopropyl acetate) [Pyrobaculum calidifontis]; 559 µmol/min/mg (pH 7.1, 70°C, substrate: octyl acetate) [Pyrobaculum calidifontis]; 747 µmol/min/mg (pH 7.1, 70°C, substrate: hexyl acetate) [Pyrobaculum calidifontis]; 805 µmol/min/mg (pH 7.1, 70°C, substrate: propyl acetate) [Pyrobaculum calidifontis]; 876 µmol/min/mg (pH 7.1, 70°C, substrate: sec-butyl acetate) [Pyrobaculum calidifontis]; 1160 µmol/min/mg (pH 7.1, 70°C, substrate: butyl acetate) [Pyrobaculum calidifontis]; 1510 µmol/min/mg (pH 7.1, 70°C, substrate: isobutyl acetate) [Pyrobaculum calidifontis]; 4050 µmol/min/mg (pH 7.1, 70°C, substrate: 4-nitrophenyl hexanoate) [Pyrobaculum calidifontis]
Subunits: trimer (3 * 34000, SDS-PAGE) [Pyrobaculum calidifontis]; trimer (3 * 34354, calculation from sequence) [Pyrobaculum calidifontis]
Molecular weight: 34000 Da (3 * 34000, SDS-PAGE) [Pyrobaculum calidifontis]; 34354 Da (3 * 34354, calculation from sequence) [Pyrobaculum calidifontis]; 98000 Da (gel filtration) [Pyrobaculum calidifontis]
pH optimum: 7.1 (assay at) [Pyrobaculum calidifontis]
Temperature optimum: 70 °C (assay at) [Pyrobaculum calidifontis]; 90 °C [Pyrobaculum calidifontis]
Temperature range: 30-90 °C (activity at 30°C is 16% of the maximum activity (at 90°C)) [Pyrobaculum calidifontis]
Thermal stability: 100 °C (2 h, stable) [Pyrobaculum calidifontis]; 110 °C (half-life: 56 min) [Pyrobaculum calidifontis]
Stability: 0.1% Triton X-100 exhibits a significant stabilizing effect without leading to a change in activity levels [Pyrobaculum calidifontis]; unstable at low concentrations, 10 - 100 nM. The half-life of the enzyme at a concentration of 60 nM is 5.2 h in 20 mM Tris-HCl (pH 8.0) at 4°C [Pyrobaculum calidifontis]
Organic solvents: 2-propanol (1 h, 80%, 6% loss of activity) [Pyrobaculum calidifontis]; acetonitrile (1 h, 80%, no loss of activity) [Pyrobaculum calidifontis]; dimethyl sulfoxide (1 h, 80%, 10% loss of activity) [Pyrobaculum calidifontis]; dimethylformamide (1 h, 80%, 4% loss of activity) [Pyrobaculum calidifontis]; Ethanol (1 h, 80%, no loss of activity) [Pyrobaculum calidifontis]; Methanol (1 h, 80%,% loss of activity) [Pyrobaculum calidifontis]